CXCR4-mediated signaling events
Signed pathway graph from NCI-PID. Organism: Homo sapiens.

- GTP activates or gives rise to (+) RALB/GTP; RAP2A-B/GTP; RAP1B/GTP; RhoA-B-C/GTP; GDP; RAC1-CDC42/GTP
- Hematopoietic Stem Cell activates or gives rise to (+) PI3K Class I family
- Hematopoietic Stem Cell activates transcription of (+) MMP9 107-707
- Hematopoietic Stem Cell promotes (+) regulation of heterotypic cell-cell adhesion (process); cell proliferation (process)
- Pro-B-Lymphocyte activates or gives rise to (+) RAP1B/GTP
- Pro-B-Lymphocyte promotes (+) regulation of heterotypic cell-cell adhesion (process); cell adhesion (process); chemotaxis (process)
- GNB1/GNG2 is a complex of G13/GDP/Gbeta gamma, GTP, Gi family/GDP/G beta/gamma
- GNB1/GNG2 activates or gives rise to (+) PLC beta; RAC1-CDC42/GTP; Src Family Kinase-active; PI3K Class I family
- Gi family/GTP/RGS1 inhibits (-) Src Family Kinase-active
- PI-4-5-P2 activates or gives rise to (+) IP3; DAG; PI-3-4-5-P3
- IP3 activates or gives rise to (+) Ca2+
- Ca2+ promotes (+) chemotaxis (process)
- T-Lymphocyte activates or gives rise to (+) PLC beta; LCK
- T-Lymphocyte promotes (+) cell adhesion (process)
- PLC beta activates or gives rise to (+) DAG
- B-Lymphocyte activates or gives rise to (+) RALB/GTP; RAP2A-B/GTP
- ITCH activates or gives rise to (+) SDF1/CXCR4; HGS
- Integrin beta 1-Integrin alpha promotes (+) cell adhesion (process); regulation of heterotypic cell-cell adhesion (process)
- RAC1-CDC42/GDP activates or gives rise to (+) GDP; RAC1-CDC42/GTP
- RALB/GDP activates or gives rise to (+) GDP; RALB/GTP
- RAP1B/GDP activates or gives rise to (+) GDP; RAP1B/GTP
- RAP2A-B/GDP activates or gives rise to (+) GDP; RAP2A-B/GTP
- RGS1 suppresses (-) regulation of heterotypic cell-cell adhesion (process); chemotaxis (process)
- RhoA-B-C/GDP activates or gives rise to (+) GDP; RhoA-B-C/GTP
- GDP is released or formed from G13/GDP/Gbeta gamma, GTP, Gi family/GDP/G beta/gamma
- VPS4 inhibits (-) HGS
- VPS4 promotes (+) degradation (process)
- HGS activates or gives rise to (+) SDF1/CXCR4
- ADRBK1 activates or gives rise to (+) SDF1/CXCR4
- ARR3 activates or gives rise to (+) SDF1/CXCR4
- ARRB2 activates or gives rise to (+) SDF1/CXCR4
- CSK/PAG1 activates or gives rise to (+) LCK
- SDF1/CXCR4 (dimer) is a complex of CXCR4 (dimer), CXCL12
- SDF1/CXCR4 (dimer) suppresses (-) chemotaxis (process)
- DMN1/GTP activates or gives rise to (+) SDF1/CXCR4
- G beta/gamma/RACK1 is a complex of GNB2L1, GNB1/GNG2
- GRK6 activates or gives rise to (+) SDF1/CXCR4
- PDPK1 activates or gives rise to (+) AKT1
- PTEN inhibits (-) PI-3-4-5-P3
- SHIP activates or gives rise to (+) PI-3-4-P2
- STAT1-3-5 activates or gives rise to (+) STAT1-3-5-active
- Src Family Kinase activates or gives rise to (+) Src Family Kinase-active
- T cell receptor signaling pathway promotes (+) receptor internalization (process)
- G beta/gamma/PLIC-1 is a complex of UBQLN1, GNB1/GNG2
- G beta/gamma/PLIC-1 suppresses (-) receptor internalization (process)
- alpha4/beta1 Integrin promotes (+) cell adhesion (process)
- mTORC2 activates or gives rise to (+) AKT1
- SDF1/CXCR4 is a complex of CXCR4, CXCL12
- SDF1/CXCR4 activates or gives rise to (+) RALB/GTP; RAP2A-B/GTP; LCK; SSH1; SDF1/CXCR4
- SDF1/CXCR4 promotes (+) degradation (process); receptor internalization (process)
- SDF1/CXCR4/VAV1 is a complex of VAV1, SDF1/CXCR4
- SDF1/CXCR4/VAV1 activates or gives rise to (+) RAC1-CDC42/GTP
- RAC1-CDC42/GTP activates or gives rise to (+) PAK1
- RAC1-CDC42/GTP promotes (+) cell adhesion (process); establishment of cell polarity (process)
- PAK1 activates or gives rise to (+) LIMK1
- LIMK1 activates or gives rise to (+) CFL1
- LIMK1 promotes (+) chemotaxis (process); positive regulation of lamellipodium assembly (process)
- SDF1/CXCR4/CD45 is a complex of PTPRC, SDF1/CXCR4
- SDF1/CXCR4/CD45 activates or gives rise to (+) LCK
- LCK promotes (+) chemotaxis (process)
- TCR/CD3/MHC II/CD4/LCK is a complex of Gi family/GTP/RGS1, GNB1/GNG2, LCK, TCR/CD3/MHC II/CD4
- SDF1/CXCR4/JAK2 is a complex of JAK2, SDF1/CXCR4
- SDF1/CXCR4/JAK2 activates or gives rise to (+) STAT1-3-5-active; PI3K Class I family; STAT2
- STAT2 (dimer) is a complex of STAT2
- STAT2 (dimer) activates or gives rise to (+) STAT2 (dimer)
- PI3K Class I family activates or gives rise to (+) PI-3-4-5-P3; PRKCZ
- PI3K Class I family promotes (+) establishment of cell polarity (process)
- PRKCZ activates transcription of (+) MMP9 107-707
- PRKCZ promotes (+) cell proliferation (process); regulation of heterotypic cell-cell adhesion (process); chemotaxis (process)
- PI-3-4-5-P3 activates or gives rise to (+) AKT1; PI-3-4-P2
- AKT1 activates or gives rise to (+) FOXO1; BAD
- AKT1 promotes (+) chemotaxis (process)
- STAT1-3-5 (dimer) is a complex of STAT1-3-5-active
- STAT1-3-5 (dimer) activates or gives rise to (+) STAT1-3-5 (dimer)
- FAK/p130 Cas/Paxillin is a complex of Gi family/GTP/RGS1, Src Family Kinases-active, GNB1/GNG2, SDF1/CXCR4/JAK2, PXN, p130 Cas, FAK
- FAK/p130 Cas/Paxillin activates or gives rise to (+) RAP1B/GTP
- FAK/p130 Cas/Paxillin promotes (+) cell adhesion (process)
- PYK2/Paxillin/CRK is a complex of RAP1B/GTP, CRK, PXN, PTK2B
- PYK2/Paxillin/CRK promotes (+) chemotaxis (process)
- SDF1/CXCR4/SHP1-2 is a complex of GNB1/GNG2, SHP1-2, SDF1/CXCR4
- SDF1/CXCR4/SHP1-2 promotes (+) chemotaxis (process)
- SSH1 activates or gives rise to (+) CFL1
- SSH1 promotes (+) chemotaxis (process); establishment of cell polarity (process)
- CFL1 promotes (+) chemotaxis (process); actin filament depolymerization (process)
- receptor internalization activates or gives rise to (+) SDF1/CXCR4
- Gi family/GTP is a complex of SDF1/CXCR4, GTP, Gi family/GDP/G beta/gamma
- Gi family/GTP suppresses (-) cAMP biosynthetic process (process)
- G13/GTP is a complex of SDF1/CXCR4, GTP, G13/GDP/Gbeta gamma
- G13/GTP activates or gives rise to (+) RhoA-B-C/GTP
- RhoA-B-C/GTP promotes (+) chemotaxis (process)
- RAP2A-B/GTP promotes (+) chemotaxis (process)
- RALB/GTP promotes (+) chemotaxis (process)

Genes (40): AKT1, ARR3, ARRB2, BAD, CD4, CFL1, CRK, CSK, CXCL12, CXCR4, FOXO1, GNB1, GNG2, GRK2, GRK6, HGS, INPP5D, ITCH, JAK2, LCK, LIMK1, MMP9, PAG1, PAK1, PDPK1, PRKCZ, PTEN, PTK2, PTK2B, PTPRC, PXN, RACK1, RALB, RAP1B, RGS1, SSH1, STAT2, UBQLN1, VAV1, VPS4A